Organism: Arabidopsis thaliana
Source: AraCyc PMN 17

Reactions in order:
1. H2O + D-myo-inositol (1,4,5)-trisphosphate => D-myo-inositol (1,4)-bisphosphate + phosphate (EC 3.1.3.56)
   enzyme: Ins(1,4,5)P3 5-phosphatase, encoded by 5PTase14 (AT2G31830); activated by Mg2+; evidence: PMID 15574849. Note: 5PTase14 has Mg2+-dependent inositol polyphosphate 5-phosphatase activity against a 1-phosphatidyl-1D-myo-inositol 4,5-bisphosphate with lower levels of activity against 1-phosphatidyl-1D-myo-inositol 3,4,5-trisphosphate and the soluble D-myo-inositol (1,4,5)-trisphosphate when its activity is tested in vitro following expression in yeast. In the same assays, it shows no activity against several other membrane-based phosphoinositides (a 1-phosphatidyl-1D-myo-inositol 3-phosphate, a 1-phosphatidyl-1D-myo-inositol 4-phosphate, a 1-phosphatidyl-1D-myo-inositol 5-phosphate, a 1-phosphatidyl-1D-myo-inositol 3,4-bisphosphate, or 1-phosphatidyl-1D-myo-inositol 3,5-bisphosphate), nor does it show any activity with the soluble tetraphosphate inositol D-myo-inositol (1,3,4,5)-tetrakisphosphate [PMID 15574849]. Interestingly, in addition to its type II 5PTase domain, this enzyme also has a WD40 domain which is typically associated with protein-protein interactions. 5PTase14 transcripts appear to be expressed at higher levels in seedlings and inflorescence apices than in other organs. In addition, 5PTase14 transcript expression levels appear to decrease slightly in response to a dark treatment [PMID 15574849].
   enzyme: D-myo-inositol (1,4,5)-trisphosphate 5-phosphatase, encoded by IP5P1 (AT1G34120); evidence: PMID 11402208, 12805629. Note: When expressed transiently in Arabidopsis leaf tissue or ectopically in transgenic plants, IP5P1 allowed for the increased hydrolysis of D-myo-inositol (1,4,5)-trisphosphate and D-myo-inositol (1,3,4,5)-tetrakisphosphate substrates. The enzyme did not hydrolyze 1D-myo-inositol 1-monophosphate, D-myo-inositol (1,4)-bisphosphate, or D-myo-inositol (4,5)-bisphosphate substrates [PMID 11402208]. The geneis is up-regulated in response to abscisic acid, and is likely acting as a signal terminator of abscisic acid signaling [PMID 12805629].
   enzyme: Ins(1,4,5)P3 5-phosphatase, encoded by 5PTase13 (AT1G05630); activated by Mg2+; evidence: PMID 21677096, 15574849, 18931139. Note: 5PTase13 has Mg2+-dependent inositol polyphosphate 5-phosphatase activity against D-myo-inositol (1,4,5)-trisphosphate when its activity is tested in vitro following expression in yeast. In the same assays, it shows no activity against the membrane-based phosphoinositides (a 1-phosphatidyl-1D-myo-inositol 3-phosphate, a 1-phosphatidyl-1D-myo-inositol 4-phosphate, a 1-phosphatidyl-1D-myo-inositol 5-phosphate, a 1-phosphatidyl-1D-myo-inositol 3,4-bisphosphate, 1-phosphatidyl-1D-myo-inositol 3,5-bisphosphate,, a 1-phosphatidyl-1D-myo-inositol 4,5-bisphosphate or 1-phosphatidyl-1D-myo-inositol 3,4,5-trisphosphate), nor does it show any activity with the soluble tetraphosphate inositol D-myo-inositol (1,3,4,5)-tetrakisphosphate [PMID 15574849]. Interestingly, in addition to its type II 5PTase domain, this enzyme also has a WD40 protein-protein interaction domain [PMID 15574849] and it has been shown to physically interact with protein kinase SnRK1 [PMID 18931139] thus giving it the potential to influence sugar signaling. 5PTase13 transcripts appear to be expressed at higher levels in seedlings, young stems, and shoot apices than in other organs. In addition, 5PTase13 transcript expression levels appear to increase in response to ABA and wounding stress [PMID 15574849]. A 5PTase13:GFP fusion protein localizes to the nucleus [PMID 18931139]. 5ptase13-1 mutants have aberrant cotyledon vein patterning [PMID 16299182].
   enzyme: Ins(1,4,5)P3 5-phosphatase, encoded by 5PTase12 (AT2G43900); activated by Mg2+; evidence: PMID 15574849, 21677096. Note: 5PTase12 has Mg2+-dependent inositol polyphosphate 5-phosphatase activity against D-myo-inositol (1,4,5)-trisphosphate when its activity is tested in vitro following expression in yeast. In the same assays, it shows no activity against the membrane-based phosphoinositides (a 1-phosphatidyl-1D-myo-inositol 3-phosphate, a 1-phosphatidyl-1D-myo-inositol 4-phosphate, a 1-phosphatidyl-1D-myo-inositol 5-phosphate, a 1-phosphatidyl-1D-myo-inositol 3,4-bisphosphate, 1-phosphatidyl-1D-myo-inositol 3,5-bisphosphate,, a 1-phosphatidyl-1D-myo-inositol 4,5-bisphosphate or 1-phosphatidyl-1D-myo-inositol 3,4,5-trisphosphate), nor does it show any activity with the soluble tetraphosphate inositol D-myo-inositol (1,3,4,5)-tetrakisphosphate [PMID 15574849]. Interestingly, in addition to its type II 5PTase domain, this enzyme also has a WD40 domain that may be involved in protein-protein interactions [PMID 15574849]. 5PTase12 transcripts appear to be expressed equally throughout the plant, though the expression level is somewhat lower in mature leaves. 5PTase12 transcript expression levels do not appear to increase in response to stress [PMID 15574849]. 5ptase12 mutants are slightly less tolerant to salt based on seedling growth assays in the presence of 150 mM NaCl [PMID 21677096].
   enzyme: inositol-polyphosphate 5-phosphatase, encoded by AT4G18010
2. D-myo-inositol (1,4)-bisphosphate + H2O => phosphate + 1D-myo-inositol 4-monophosphate (EC 3.1.3.57)
   enzyme: SAL2 phosphatase, encoded by AT5G64000
   enzyme: SAL1 phosphatase, encoded by AT5G63980
   enzyme: inositol-1,4-bisphosphate 1-phosphatase, encoded by AT5G63990, AT4G05090, AT5G09290
3. 1D-myo-inositol 4-monophosphate + H2O => myo-inositol + phosphate (EC 3.1.3.25)
   no enzyme is linked to this step in the database
4. D-myo-inositol (1,4,5)-trisphosphate + ATP => H+ + D-myo-inositol (1,3,4,5)-tetrakisphosphate + ADP (EC 2.7.1.127)
   no enzyme is linked to this step in the database
   follows step 5
5. D-myo-inositol (1,3,4,5)-tetrakisphosphate + H2O => D-myo-inositol (1,4,5)-trisphosphate + phosphate (EC 3.1.3.62)
   no enzyme is linked to this step in the database
6. D-myo-inositol (1,3,4,5)-tetrakisphosphate + H2O => D-myo-inositol (1,3,4)-trisphosphate + phosphate (EC 3.1.3.56)
   enzyme: phosphatidylinositol/ inositol polyphosphate 5-phosphatase, encoded by 5PTase14 (AT2G31830); evidence: PMID 15574849. Note: 5PTase14 has Mg2+-dependent inositol polyphosphate 5-phosphatase activity against a 1-phosphatidyl-1D-myo-inositol 4,5-bisphosphate with lower levels of activity against 1-phosphatidyl-1D-myo-inositol 3,4,5-trisphosphate and the soluble D-myo-inositol (1,4,5)-trisphosphate when its activity is tested in vitro following expression in yeast. In the same assays, it shows no activity against several other membrane-based phosphoinositides (a 1-phosphatidyl-1D-myo-inositol 3-phosphate, a 1-phosphatidyl-1D-myo-inositol 4-phosphate, a 1-phosphatidyl-1D-myo-inositol 5-phosphate, a 1-phosphatidyl-1D-myo-inositol 3,4-bisphosphate, or 1-phosphatidyl-1D-myo-inositol 3,5-bisphosphate), nor does it show any activity with the soluble tetraphosphate inositol D-myo-inositol (1,3,4,5)-tetrakisphosphate [PMID 15574849]. Interestingly, in addition to its type II 5PTase domain, this enzyme also has a WD40 domain which is typically associated with protein-protein interactions. 5PTase14 transcripts appear to be expressed at higher levels in seedlings and inflorescence apices than in other organs. In addition, 5PTase14 transcript expression levels appear to decrease slightly in response to a dark treatment [PMID 15574849].
   enzyme: D-myo-inositol (1,3,4,5)-tetrakisphosphate 5-phosphatase, encoded by IP5P1 (AT1G34120); evidence: PMID 11402208, 12805629. Note: When expressed transiently in Arabidopsis leaf tissue or ectopically in transgenic plants, IP5P1 allowed for the increased hydrolysis of D-myo-inositol (1,4,5)-trisphosphate and D-myo-inositol (1,3,4,5)-tetrakisphosphate substrates. The enzyme did not hydrolyze 1D-myo-inositol 1-monophosphate, D-myo-inositol (1,4)-bisphosphate, or D-myo-inositol (4,5)-bisphosphate substrates [PMID 11402208]. The geneis is up-regulated in response to abscisic acid, and is likely acting as a signal terminator of abscisic acid signaling [PMID 12805629].
   enzyme: Type I inositol polyphosphate 5-phosphatase 13, encoded by 5PTase13 (AT1G05630); evidence: PMID 21677096, 15574849, 18931139. Note: 5PTase13 has Mg2+-dependent inositol polyphosphate 5-phosphatase activity against D-myo-inositol (1,4,5)-trisphosphate when its activity is tested in vitro following expression in yeast. In the same assays, it shows no activity against the membrane-based phosphoinositides (a 1-phosphatidyl-1D-myo-inositol 3-phosphate, a 1-phosphatidyl-1D-myo-inositol 4-phosphate, a 1-phosphatidyl-1D-myo-inositol 5-phosphate, a 1-phosphatidyl-1D-myo-inositol 3,4-bisphosphate, 1-phosphatidyl-1D-myo-inositol 3,5-bisphosphate,, a 1-phosphatidyl-1D-myo-inositol 4,5-bisphosphate or 1-phosphatidyl-1D-myo-inositol 3,4,5-trisphosphate), nor does it show any activity with the soluble tetraphosphate inositol D-myo-inositol (1,3,4,5)-tetrakisphosphate [PMID 15574849]. Interestingly, in addition to its type II 5PTase domain, this enzyme also has a WD40 protein-protein interaction domain [PMID 15574849] and it has been shown to physically interact with protein kinase SnRK1 [PMID 18931139] thus giving it the potential to influence sugar signaling. 5PTase13 transcripts appear to be expressed at higher levels in seedlings, young stems, and shoot apices than in other organs. In addition, 5PTase13 transcript expression levels appear to increase in response to ABA and wounding stress [PMID 15574849]. A 5PTase13:GFP fusion protein localizes to the nucleus [PMID 18931139]. 5ptase13-1 mutants have aberrant cotyledon vein patterning [PMID 16299182].
   enzyme: inositol-polyphosphate 5-phosphatase, encoded by 5PTase12 (AT2G43900); evidence: PMID 15574849, 21677096. Note: 5PTase12 has Mg2+-dependent inositol polyphosphate 5-phosphatase activity against D-myo-inositol (1,4,5)-trisphosphate when its activity is tested in vitro following expression in yeast. In the same assays, it shows no activity against the membrane-based phosphoinositides (a 1-phosphatidyl-1D-myo-inositol 3-phosphate, a 1-phosphatidyl-1D-myo-inositol 4-phosphate, a 1-phosphatidyl-1D-myo-inositol 5-phosphate, a 1-phosphatidyl-1D-myo-inositol 3,4-bisphosphate, 1-phosphatidyl-1D-myo-inositol 3,5-bisphosphate,, a 1-phosphatidyl-1D-myo-inositol 4,5-bisphosphate or 1-phosphatidyl-1D-myo-inositol 3,4,5-trisphosphate), nor does it show any activity with the soluble tetraphosphate inositol D-myo-inositol (1,3,4,5)-tetrakisphosphate [PMID 15574849]. Interestingly, in addition to its type II 5PTase domain, this enzyme also has a WD40 domain that may be involved in protein-protein interactions [PMID 15574849]. 5PTase12 transcripts appear to be expressed equally throughout the plant, though the expression level is somewhat lower in mature leaves. 5PTase12 transcript expression levels do not appear to increase in response to stress [PMID 15574849]. 5ptase12 mutants are slightly less tolerant to salt based on seedling growth assays in the presence of 150 mM NaCl [PMID 21677096].
   enzyme: Type I inositol polyphosphate 5-phosphatase 2, encoded by AT4G18010
   follows step 4

Genes (10): 5PTase14, IP5PI, 5PTASE13, 5PTase12, IP5PII, SAL2, SAL1, AT5G63990, AT4G05090, AT5G09290

This is the pathway superpathway of D-myo-inositol (1,4,5)-trisphosphate metabolism

Identifier: PWY-6358
Pathway class: Cyclitol Biosynthesis
Sub-pathways: D-myo-inositol (1,4,5)-trisphosphate degradation; D-myo-inositol (1,3,4)-trisphosphate biosynthesis
Linked pathways: D-myo-inositol (1,4,5)-trisphosphate -> D-myo-inositol (1,4,5)-trisphosphate biosynthesis; myo-inositol -> D-myo-inositol (1,4,5)-trisphosphate biosynthesis
